sterol 22-desaturase
KEGG ortholog K09831
Symbol: ERG5, CYP61A
EC: 1.14.19.41

Reactions catalysed
- 5-Dehydroepisterol + NADPH + H+ + Oxygen <=> Ergosta-5,7,22,24(28)-tetraen-3beta-ol + NADP+ + 2 H2O (R07506)

Pathways
- Steroid biosynthesis (map00100)
- Metabolic pathways (map01100)
- Biosynthesis of secondary metabolites (map01110)

Modules
- Ergocalciferol biosynthesis, FPP => ergosterol/ergocalciferol (M00102)

Functional classification
- KEGG Orthology (KO) > Brite Hierarchies > Protein families: metabolism > Cytochrome P450
- Enzymes > 1. Oxidoreductases > 1.14  Acting on paired donors, with incorporation or reduction of molecular oxygen > 1.14.19  With oxidation of a pair of donors resulting in the reduction of O2 to two molecules of water > 1.14.19.41  sterol 22-desaturase
- Cytochrome P450 > Cytochrome P450, fungi type > CYP61 family

Genes in model organisms
- Saccharomyces cerevisiae (budding yeast): ERG5
- Schizosaccharomyces pombe (fission yeast): erg5

Cross-references
- COG: COG2124
- GO: 0000249

References
- Skaggs BA et al. Cloning and characterization of the Saccharomyces cerevisiae C-22 sterol desaturase gene, encoding a second cytochrome P-450 involved in ergosterol biosynthesis. Gene 169:105-9 (1996) PMID:8635732
